Bumadizone (INN)
KEGG drug D07264

## Properties
* Formula: C19H22N2O3
* Exact mass: 326.1630
* Mol weight: 326.39

## Efficacy
* Analgesic, Anti-inflammatory

## Class
* Anti-inflammatory
* DG01504  Nonsteroidal anti-inflammatory drug (NSAID)
* DG01906  Anti-inflammatory drug, acetic acid derivatives

## Classification
* Anatomical Therapeutic Chemical (ATC) classification > M MUSCULO-SKELETAL SYSTEM > M01 ANTIINFLAMMATORY AND ANTIRHEUMATIC PRODUCTS > M01A ANTIINFLAMMATORY AND ANTIRHEUMATIC PRODUCTS, NON-STEROIDS > M01AB Acetic acid derivatives and related substances > M01AB07 Bumadizone
* Drug groups > Anti-inflammatory > DG01504  Nonsteroidal anti-inflammatory drug (NSAID) > DG01906  Anti-inflammatory drug, acetic acid derivatives > DG00748  Bumadizone

## Comment
* ATC code: M01AB07
* Chemical structure group: DG00748

## Cross-references
* CAS: 3583-64-0
* PubChem: 51091602
* ChEBI: 76119
* LigandBox: D07264
* J-GLOBAL: J8.173F
